RHO2 (SGD:S000005034)
Organism: Saccharomyces cerevisiae S288C
Type: Gene Ontology causal activity model

Annotated activities:
- RHO2 has GTPase activity [direct assay: PMID 10526184]
- RHO2 acts in small GTPase-mediated signal transduction [author statement supported by traceable reference: PMID 9891811]
- RHO2 acts in actin filament organization [author statement supported by traceable reference: PMID 9891811]
- RHO2 acts in fungal-type cell wall organization [author statement supported by traceable reference: PMID 9891811]
- RHO2 acts in microtubule-based process [author statement supported by traceable reference: PMID 9891811]
- RHO2 acts in establishment of cell polarity [author statement supported by traceable reference: PMID 9891811]
Other statements:
- RHO2 (located in cell periphery) [high throughput direct assay: PMID 26928762]
- RHO2 (located in membrane) [direct assay: PMID 18417612]